Compound: 3,4-Dihydroxymandelate
KEGG compound C05580
Also called: 3,4-Dihydroxymandelic acid; Dihydroxymandelic acid

Properties:
  Formula: C8H8O5
  Exact mass: 184.0372
  Mol weight: 184.15

Reactions:
  3,4-Dihydroxymandelaldehyde + NAD+ + H2O <=> 3,4-Dihydroxymandelate + NADH + H+ (R04882, EC 1.2.1.5)
  3,4-Dihydroxymandelaldehyde + NADP+ + H2O <=> 3,4-Dihydroxymandelate + NADPH + H+ (R04883, EC 1.2.1.5)
  S-Adenosyl-L-methionine + 3,4-Dihydroxymandelate <=> S-Adenosyl-L-homocysteine + 3-Methoxy-4-hydroxymandelate (R04887, EC 2.1.1.6)

Pathways:
  Tyrosine metabolism (map00350)
  Metabolic pathways (map01100)

Cross-references:
  CAS: 775-01-9
  PubChem: 7906
  ChEBI: 27637
  NIKKAJI: J128.158E
